GOT2 (Homo sapiens): relations recorded in PathBank
These relations were computed from reaction records, so a cited paper may support only one of the underlying steps.

GOT2 catalyses a step that follows the step catalysed by ADSS1; ADSS2; ASNS; ASPA; ASRGL1 [PMID 6930651, 11984834]; DARS1; EPRS1; FTCD; GGT1 [PMID 1286669, 2211729, 12660328, 15849464]; GOT1 [PMID 7460273, 17442055, 21998747, 27827456]; OAT [PMID 754189, 1737786, 1973834, 3346220, 6819292, 6930651 and 6 more]; PAICS; PCK1; PFAS; SLC25A22 [PMID 754189, 1973834, 3346220, 4052435, 6930651, 11897791 and 6 more]; TAT [PMID 754189, 1973834, 3346220, 6930651, 15189131, 15849464].
GOT2 catalyses a step that precedes the step catalysed by ADSS1; ADSS2; ASNS; ASPA; ASRGL1; BBOX1; D2HGDH; DARS1; EGLN1; EGLN2; EGLN3; EPRS1 [PMID 17442055, 21998747]; FPGS [PMID 754189, 1409616, 1973834, 3346220, 6930651, 8662720 and 8 more]; FTCD; GOT1 [PMID 7460273, 17442055, 21998747, 27827456]; IDH1 [PMID 754189, 1973834, 3346220, 6930651, 9866202, 15189131 and 1 more]; L2HGDH; OAT [PMID 754189, 1737786, 1973834, 3346220, 6819292, 6930651 and 6 more]; P4HA3; PAICS; PCK1; TAT [PMID 754189, 1973834, 3346220, 6930651, 15189131, 15849464].